Events in order:
1. Key event: Increase, Oxidative Stress [molecular level]
2. Key event: Increase, Reactive oxygen species [cellular level]
3. Key event: Impaired, oligodendrocyte maturation [cellular level]
4. Key event: Hypomyelination [tissue level]
5. Key event: Reduced, Swimming performance [individual level]
6. Key event: Increased Mortality [population level]
7. Key event: Decrease, Population growth rate [population level]

Name: Thyroid Hormone Excess Leading to Reduced, Swimming Performance via Hypomyelination
Adverse outcome pathway 608, AOP-Wiki. Short name: TH excess–mediated reduced swimming via hypomyelination

Abstract:
This AOP describes the sequence of events leading from developmental excess of thyroid hormone (TH) to a decrease in population growth rate in vertebrates. The sequence of events in this AOP has been validated in zebrafish embryos (Tran, 2024). TH signaling, mediated predominantly by triiodothyronine (T3) and thyroxine (T4), plays a pivotal role in central nervous system (CNS) development, including neuronal differentiation, synaptogenesis, and oligodendrocyte-mediated myelination (Naffaa et al., 2021). While prior thyroid-related neurodevelopmental AOPs emphasize TH deficiency, recent clinical literature indicates that both TH deficiency and excess are associated with adverse cognitive and behavioral outcomes in children (Mulder et al., 2025). In rodents, hyperthyroidism increased reactive oxygen species (ROS) in the brain, supporting a link between TH excess and oxidative stress (Mogulkoc et al., 2006). Elevated circulating THs are expected to promote oxidative stress in the CNS and increase ROS that compromise oligodendrocyte progenitor cell maturation. Consistent with this, zebrafish embryos exposed to excess THs (T3 and T4) showed upregulation of apoptosis-related genes, leading to suppression of myelination-related genes and disruption of myelin sheath architecture indicative of demyelination-like processes (Tran, 2024). These molecular and cellular alterations converge on hypomyelination. The consequent hypomyelination impaired axonal signal transmission and manifested as reduced swimming performance in zebrafish larval assays (e.g., light–dark transitions). Reduced swimming performance is expected to compromise prey capture and predator avoidance, thereby increasing mortality and reducing population growth rate. This AOP complements AOP 488 and is novel in explicitly incorporating the thyroid axis and validating the pathway in a non-mammalian vertebrate model (zebrafish embryos).

Known modulating factors:
Modulating Factor (MF) | Influence or Outcome | KER(s) involved
| |

References:
- Tran CM, 2024. Thyroid and neurological disruption of several organophosphate esters, degradation products, and mixtures in embryo-larval zebrafish and their potential crosstalk. Ph.D. dissertation, Seoul National University of Science and Technology, Seoul, Korea.
- Naffaa V, Laprévote O, Schang AL, 2021. Effects of endocrine disrupting chemicals on myelin development and diseases. Neurotoxicology 83, 51–68.
- Mulder TA, Muetzel RL, Peeters RP, Tiemeier H, Korevaar TIM, 2025. Maternal thyroid function during pregnancy and early adolescent regional differences in cerebral gray matter morphology. The Journal of Clinical Endocrinology & Metabolism, dgaf349.
- Mogulkoc R, Baltaci AK, Oztekin E, Sivrikaya A, Aydin L, 2006. Effects of hyperthyroidism induced by L-thyroxin administration on lipid peroxidation in various rat tissues. Acta Biologica Hungarica 57(2), 157–163.